Organism: Homo sapiens

Regulation collected from pathway and interaction resources:
AR (Androgen receptor) induces transcription of [this gene product] [TransmiR; PMID 27501757]
BMPR1A (Bone morphogenetic protein receptor type-1A) induces transcription of [this gene product] [TransmiR; PMID 24068957]
CCND1 (G1/S-specific cyclin-D1) induces transcription of [this gene product] [TransmiR; PMID 28090171]
CEBPB (CCAAT/enhancer-binding protein beta) represses transcription of [this gene product] [TransmiR; PMID 26868909]
E2F1 (Transcription factor E2F1) induces transcription of [this gene product] [TransmiR; PMID 17135249]
E2F2 (Transcription factor E2F2) induces transcription of [this gene product] [TransmiR; PMID 17135249]
E2F3 (Transcription factor E2F3) induces transcription of [this gene product] [TransmiR; PMID 17135249]
ELK1 (ETS domain-containing protein Elk-1) induces transcription of [this gene product] [TransmiR; PMID 26472816]
HES1 (Transcription factor HES-1) induces transcription of [this gene product] [TransmiR; PMID 23998804]
MAX (Protein max) represses transcription of [this gene product] [ENCODE, TransmiR; PMID 21806958]
MNT (Max-binding protein MNT) represses transcription of [this gene product] [TransmiR; PMID 21806958]
MXI1 (Max-interacting protein 1) represses transcription of [this gene product] [ENCODE, TransmiR; PMID 21806958]
MYCN (N-myc proto-oncogene protein) induces transcription of [this gene product] [TransmiR; PMID 27167114]
NANOG (Homeobox protein NANOG) induces transcription of [this gene product] [TransmiR; PMID 25392304]
PIM1 (Serine/threonine-protein kinase pim-1) induces transcription of [this gene product] [TransmiR; PMID 23749113]
RELA (Transcription factor p65) induces transcription of [this gene product] [TransmiR; PMID 20144951]
RUNX1 (Runt-related transcription factor 1) represses transcription of [this gene product] [TransmiR; PMID 17589498]
SMAD3 (SMAD family member 3) induces transcription of [this gene product] [TransmiR; PMID 24378993]
SP1 (Transcription factor Sp1) regulates transcription of [this gene product] [ENCODE, TransmiR; PMID 21806958]
SPI1 (Transcription factor PU.1) represses transcription of [this gene product] [TransmiR; PMID 21897363]
SREBF2 (Sterol regulatory element-binding protein 2) induces transcription of [this gene product] [TransmiR; PMID 25550450]
STAT3 (Signal transducer and activator of transcription 3) induces transcription of [this gene product] [TransmiR; PMID 19390056]
STAT5A (Signal transducer and activator of transcription 5A) induces transcription of [this gene product] [TransmiR; PMID 22389215]
TFAP2A (Transcription factor AP-2-alpha) induces transcription of [this gene product] [TransmiR; PMID 24068957]
TP53 (Cellular tumor antigen p53) represses transcription of [this gene product] [TransmiR; PMID 19696742]

Target: hsa-miR-92a-1-5p
Identifier: MIMAT0004507